GPSM3 (G protein signaling modulator 3)
Homo sapiens, PhosphoSitePlus regulatory sites

Protein type: G protein regulator, misc.
UniProt: Q9Y4H4

Modified sites with a known effect (2):
- S35 phosphorylation: STTRPWRsAPPSPPP | function: protein stabilization; molecular association, regulation; intracellular localization | protein binding: 14-3-3 beta (induced) | PMID 22843681
- S39 phosphorylation: PWRSAPPsPPPPGTR | function: protein stabilization; molecular association, regulation; intracellular localization | protein binding: 14-3-3 beta (induced) | PMID 22843681
